# lofepramine
Type: synthetic organic, approved drug

Targets:
- NET [SLC6A2] (inhibitor, inhibition; pKi 8.3; human; PMID 9537821)
- SERT [SLC6A4] (inhibitor, inhibition; pKi 7.2; human; PMID 9537821)